Competition of 2-OBA and Pyr in the l-threonine-overproducing E
Metabolic Detoxification of 2-Oxobutyrate by Remodeling Escherichia coli Acetate Bypass. Yu Fang, et al. Metabolites. 2021 Jan;11(1):30. PMC7824062, F1

The competition of 2-OBA and Pyr in the l-threonine-overproducing E. coli strain TWF115 and the strategy for metabolic detoxification of 2-OBA. In TWF115, the expression levels of the key enzymes relevant to the l-threonine biosynthetic pathway and pyridine nucleotide transhydrogenase (encoded by pntAB) are strengthened (bold black lines), and the two genes pflB and tdcE regarding similar catabolic pathways of pyruvate and 2-OBA are deleted (gray lines). In this study, genes poxB and acs, forming acetate bypass, were overexpressed in TWF115 under the temperature-controlled promoter pR-pL (bold red lines). The role of PDHc was replaced with the acetate bypass in the PDHc-deficient strain to convert pyruvate to acetyl-CoA. The l-threonine biosynthesis relied on the cofactor supply (NADPH and ATP) mainly from the TCA (tricarboxylic acid) cycle. The four enzymes PDHc, pyruvate oxidase (PoxB) and pyruvate formate-lyase (PflB and TdcE) involved in the catabolism of 2-OBA and pyruvate are displayed with a light brown background. 2-OBA and pyruvate are potentially exchangeable to participate in these enzyme reactions because of their analog structures. PEP, phosphoenolpyruvate; OAA, oxaloacetate; Asp, aspartate; Pyr, pyruvate; Ace, Acetate; AcCoA, acetyl-CoA; α-KG, α-ketoglutarate; Glu, glutamate; Thr, l-threonine; 2-OBA, 2-oxobutyrate; Ile, l-isoleucine.

Automatic matches of the figure's words to Homo sapiens gene names (unchecked): THRA, THRB, ACE
